MNXR202812: reaction in the MetaNetX namespace

Reaction: queuine (MNXM1104274) + guanosine(34) in tRNA(Tyr) (MNXM1563434) = queuosine(34) in tRNA(Tyr) (MNXM1563432) + guanine (MNXM733114)
Not balanced or not checked.

The same reaction in each source database:
- Rhea 78299: guanosine(34) in tRNA(Tyr) + queuine = queuosine(34) in tRNA(Tyr) + guanine
